CellML model, repository ModelEngineering/ExplorerSB: Na+ Channel Mutation That Causes Both Brugada and Long-QT Syndrome Phenotypes: A Simulation Study of Mechanism

Publication: PMID 11889015

This CellML model represents the wildtype M cell. For more details on the curation status of this model please see this separate notes document.
ABSTRACT: BACKGROUND: Complex physiological interactions determine the functional consequences of gene abnormalities and make mechanistic interpretation of phenotypes extremely difficult. A recent example is a single mutation in the C terminus of the cardiac Na(+) channel, 1795insD. The mutation causes two distinct clinical syndromes, long QT (LQT) and Brugada, leading to life-threatening cardiac arrhythmias. Coexistence of these syndromes is seemingly paradoxical; LQT is associated with enhanced Na(+) channel function, and Brugada with reduced function. METHODS AND RESULTS: Using a computational approach, we demonstrate that the 1795insD mutation exerts variable effects depending on the myocardial substrate. We develop Markov models of the wild-type and 1795insD cardiac Na(+) channels. By incorporating the models into a virtual transgenic cell, we elucidate the mechanism by which 1795insD differentially disrupts cellular electrical behavior in epicardial and midmyocardial cell types. We provide a cellular mechanistic basis for the ECG abnormalities observed in patients carrying the 1795insD gene mutation. CONCLUSIONS: We demonstrate that the 1795insD mutation can cause both LQT and Brugada syndromes through interaction with the heterogeneous myocardium in a rate-dependent manner. The results highlight the complexity and multiplicity of genotype-phenotype relationships, and the usefulness of computational approaches in establishing a mechanistic link between genetic defects and functional abnormalities.
The original paper reference is cited below:
Na+ Channel Mutation That Causes Both Brugada and Long-QT Syndrome Phenotypes: A Simulation Study of Mechanism, Colleen E. Clancy and Yoram Rudy, 2002, Circulation , 105, 1208-1213. PubMed ID: 11889015

Component membrane
  values: V = -88.998 millivolt, R = 8314 joule per kilomole kelvin, T = 310 kelvin, F = 96485 coulomb per mole, Cm = 0.001 microF, stim_start = 3 second, stim_end = 9 second, stim_period = 1, stim_duration = 0.002 second, stim_amplitude = -50 microA per microF
  I_st = {stim_amplitude if time >= stim_start and time <= stim_end and time - stim_start - floor((time - stim_start) / stim_period) * stim_period <= stim_duration; otherwise 0}
  d(V)/dtime = (-1) / Cm * (i_Na + i_Ca_L + i_Ca_T + i_Kr + i_Ks + i_K_Na + i_K_ATP + i_to + i_K1 + i_Kp + i_NaCa + i_p_Ca + i_Na_b + i_Ca_b + i_NaK + i_ns_Ca + I_st)
  dVdt = (-1) / Cm * (i_Na + i_Ca_L + i_Ca_T + i_Kr + i_Ks + i_K_Na + i_K_ATP + i_to + i_K1 + i_Kp + i_NaCa + i_p_Ca + i_Na_b + i_Ca_b + i_NaK + i_ns_Ca + I_st)
Component fast_sodium_current
  values: g_Na = 23.5 milliS per microF
  i_Na = g_Na * P_O_Na * (V - E_Na)
  E_Na = R * T / F * ln(Nao / Nai)
Component Na_channel_states
  values: P_O_Na = 3.491e-13, P_C1 = 4.539e-10, P_C2 = 9.592e-08, P_C3 = 7.617e-06, P_IF = 7.571e-11, P_IC3 = 1.271e-06, P_IC2 = 1.6e-08, P_IM1 = 8.73e-12, P_IM2 = 5.326e-14
  d(P_C3)/dtime = (-(beta_3 + alpha_11)) * P_C3 + alpha_3 * P_IC3 + beta_11 * P_C2
  d(P_C2)/dtime = (-(beta_11 + beta_3 + alpha_12)) * P_C2 + alpha_11 * P_C3 + beta_12 * P_C1 + alpha_3 * P_IC2
  d(P_C1)/dtime = (-(beta_12 + alpha_13 + beta_3)) * P_C1 + alpha_12 * P_C2 + beta_13 * P_O_Na + alpha_3 * P_IF
  d(P_O_Na)/dtime = (-(alpha_2 + beta_13)) * P_O_Na + beta_2 * P_IF + alpha_13 * P_C1
  d(P_IF)/dtime = (-(beta_2 + alpha_3 + alpha_4 + beta_12)) * P_IF + beta_3 * P_C1 + beta_4 * P_IM1 + alpha_2 * P_O_Na + alpha_12 * P_IC2
  d(P_IC3)/dtime = (-(alpha_3 + alpha_11)) * P_IC3 + beta_3 * P_C3 + beta_11 * P_IC2
  d(P_IC2)/dtime = (-(alpha_3 + alpha_12 + beta_11)) * P_IC2 + beta_3 * P_C2 + beta_12 * P_IF + alpha_11 * P_IC3
  d(P_IM1)/dtime = (-(alpha_5 + beta_4)) * P_IM1 + beta_5 * P_IM2 + alpha_4 * P_IF
  d(P_IM2)/dtime = alpha_5 * P_IM1 - beta_5 * P_IM2
  alpha_11 = 3802 / (0.1027 * exp((-V) / 17) + 0.2 * exp((-V) / 150))
  alpha_12 = 3802 / (0.1027 * exp((-V) / 15) + 0.23 * exp((-V) / 150))
  alpha_13 = 3802 / (0.1027 * exp((-V) / 12) + 0.25 * exp((-V) / 150))
  beta_11 = 191.7 * exp((-V) / 20.3)
  beta_12 = 200 * exp((-(V - 5)) / 20.3)
  beta_13 = 220 * exp((-(V - 10)) / 20.3)
  alpha_2 = 9178 * exp(V / 29.68)
  beta_2 = alpha_13 * alpha_2 * alpha_3 / (beta_13 * beta_3)
  alpha_3 = 0.00037933 * exp((-V) / 7.7)
  beta_3 = 8.4 + 0.02 * V
  alpha_4 = alpha_2 / 100
  beta_4 = alpha_3
  alpha_5 = alpha_2 / 95000
  beta_5 = alpha_3 / 50
Component L_type_Ca_channel
  values: gamma_Nai = 0.75, gamma_Nao = 0.75, gamma_Ki = 0.75, gamma_Ko = 0.75, P_Ca = 0.00054 cm per second, P_Na = 6.75e-07 cm per second, P_K = 1.93e-07 cm per second, gamma_Cai = 1, gamma_Cao = 0.341
  I_CaCa = P_Ca * 2^2 * V * F^2 / (R * T) * (gamma_Cai * Cai * exp(2 * V * F / (R * T)) - gamma_Cao * Cao) / (exp(2 * V * F / (R * T)) - 1)
  I_CaNa = P_Na * 1^2 * V * F^2 / (R * T) * (gamma_Nai * Nai * exp(1 * V * F / (R * T)) - gamma_Nao * Nao) / (exp(1 * V * F / (R * T)) - 1)
  I_CaK = P_K * 1^2 * V * F^2 / (R * T) * (gamma_Ki * Ki * exp(1 * V * F / (R * T)) - gamma_Ko * Ko) / (exp(1 * V * F / (R * T)) - 1)
  i_CaCa = d * f * f_Ca * I_CaCa
  i_CaNa = d * f * f_Ca * I_CaNa
  i_CaK = d * f * f_Ca * I_CaK
  i_Ca_L = i_CaCa + i_CaK + i_CaNa
Component L_type_Ca_channel_d_gate
  values: d = 3.176e-06
  E0_d = V + 10
  d_infinity = 1 / (1 + exp((-E0_d) / 6.24))
  tau_d = {0.001 / (0.035 * 6.24) if abs(E0_d) < 1e-05; otherwise 0.001 * d_infinity * (1 - exp((-E0_d) / 6.24)) / (0.035 * E0_d)}
  alpha_d = d_infinity / tau_d
  beta_d = (1 - d_infinity) / tau_d
  d(d)/dtime = alpha_d * (1 - d) - beta_d * d
Component L_type_Ca_channel_f_gate
  values: f = 0.9998
  f_infinity = 1 / (1 + exp((V + 32) / 8)) + 0.6 / (1 + exp((50 - V) / 20))
  tau_f = 0.001 / (0.0197 * exp(-(0.0337 * (V + 10))^2) + 0.02)
  alpha_f = f_infinity / tau_f
  beta_f = (1 - f_infinity) / tau_f
  d(f)/dtime = alpha_f * (1 - f) - beta_f * f
Component L_type_Ca_channel_f_Ca_gate
  values: Km_Ca = 0.0006 millimolar
  f_Ca = 1 / (1 + Cai / Km_Ca)
Component T_type_Ca_channel
  values: g_CaT = 0.05 milliS per microF
  i_Ca_T = g_CaT * b * b * g * (V - E_Ca)
Component T_type_Ca_channel_b_gate
  values: b = 0.000963
  b_inf = 1 / (1 + exp((-(V + 14)) / 10.8))
  tau_b = 0.0037 + 0.0061 / (1 + exp((V + 25) / 4.5))
  d(b)/dtime = (b_inf - b) / tau_b
Component T_type_Ca_channel_g_gate
  values: g = 0.9944
  g_inf = 1 / (1 + exp((V + 60) / 5.6))
  tau_g = {(-0.000875) * V + 0.012 if V <= 0; otherwise 0.012}
  d(g)/dtime = (g_inf - g) / tau_g
Component rapid_delayed_rectifier_potassium_current
  i_Kr = g_Kr * P_O * (V - E_Kr)
  g_Kr = 0.0135 * Ko^0.59
  E_Kr = R * T / F * ln(Ko / Ki)
Component Kr_channel_states
  values: P_O = 1.064e-10, P_C1 = 3.341e-08, P_C2 = 1.657e-08, P_C3 = 4.95e-06, P_I = 3.246e-11, alpha_in = 2172 per second, beta_in = 1077 per second
  d(P_C3)/dtime = beta * P_C2 - alpha * P_C3
  d(P_C2)/dtime = (-(beta + alpha_in)) * P_C2 + alpha * P_C3 + beta_in * P_C1
  d(P_C1)/dtime = (-(beta_in + alpha_alpha + alpha_alpha)) * P_C1 + alpha_in * P_C2 + beta_beta * P_O + mu * P_I
  d(P_O)/dtime = (-(beta_beta + beta_i)) * P_O + alpha_alpha * P_C1 + alpha_i * P_I
  d(P_I)/dtime = (-(mu + alpha_i)) * P_I + alpha_alpha * P_C1 + beta_i * P_O
  alpha = 55.5 * exp(0.0554715 * (V - 12))
  beta = 2.357 * exp((-0.036588) * V)
  alpha_alpha = 65.5 * exp(0.0554715 * (V - 36))
  beta_beta = 2.9357 * exp((-0.02158) * V)
  alpha_i = 439 * exp((-0.02352) * (V + 25)) * 4.5 / Ko
  beta_i = 656 * exp(0.000942 * V) * 4.5^0.3 / Ko^0.3
  mu = alpha_i * beta_beta * alpha_alpha / (alpha_alpha * beta_i)
Component slow_delayed_rectifier_potassium_current
  values: PNaK = 0.01833
  E_Ks = R * T / F * ln((Ko + PNaK * Nao) / (Ki + PNaK * Nai))
  g_Ks = 0.866 * 0.433 * (1 + 0.6 / (1 + (3.8e-05 / Cai)^1.4))
  i_Ks = g_Ks * xs1 * xs2 * (V - E_Ks)
Component slow_delayed_rectifier_potassium_current_xs1_gate
  values: xs1 = 0.00441
  xs1_infinity = 1 / (1 + exp((-(V - 1.5)) / 16.7))
  tau_xs1 = 0.001 / (7.19e-05 * (V + 30) / (1 - exp((-0.148) * (V + 30))) + 0.000131 * (V + 30) / (exp(0.0687 * (V + 30)) - 1))
  d(xs1)/dtime = (xs1_infinity - xs1) / tau_xs1
Component slow_delayed_rectifier_potassium_current_xs2_gate
  values: xs2 = 0.00441
  xs2_infinity = 1 / (1 + exp((-(V - 1.5)) / 16.7))
  tau_xs2 = 4 * 0.001 / (7.19e-05 * (V + 30) / (1 - exp((-0.148) * (V + 30))) + 0.000131 * (V + 30) / (exp(0.0687 * (V + 30)) - 1))
  d(xs2)/dtime = (xs2_infinity - xs2) / tau_xs2
Component time_independent_potassium_current
  g_K1 = 0.75 * sqrt(Ko / 5.4)
  E_K = R * T / F * ln(Ko / Ki)
  i_K1 = g_K1 * K1_infinity * (V - E_K)
Component time_independent_potassium_current_K1_gate
  alpha_K1 = 1020 / (1 + exp(0.2385 * (V - E_K - 59.215)))
  beta_K1 = 1000 * (0.49124 * exp(0.08032 * (V - E_K + 5.476)) + exp(0.06175 * (V - E_K - 594.31))) / (1 + exp((-0.5143) * (V - E_K + 4.753)))
  K1_infinity = alpha_K1 / (alpha_K1 + beta_K1)
Component plateau_potassium_current
  values: g_Kp = 0.00552 milliS per microF
  Kp = 1 / (1 + exp((7.488 - V) / 5.98))
  i_Kp = g_Kp * Kp * (V - E_K)
Component sodium_activated_potassium_current
  values: nKNa = 2.8, kdKNa = 66 millimolar
  g_K_Na = 0 * 0.12848
  pona = 0.85 / (1 + (kdKNa / Nai)^nKNa)
  pov = 0.8 - 0.65 / (1 + exp((V + 125) / 15))
  i_K_Na = g_K_Na * pona * pov * (V - E_K)
Component ATP_sensitive_potassium_current
  values: i_K_ATP_on = 1, nATP = 0.24, nicholsarea = 5e-05, ATPi = 3 millimolar, hATP = 2, kATP = 0.00025 millimolar
  g_K_ATP = i_K_ATP_on * 0.000193 / nicholsarea
  pATP = 1 / (1 + (ATPi / kATP)^hATP)
  GKbaraATP = g_K_ATP * pATP * (Ko / 4)^nATP
  i_K_ATP = GKbaraATP * (V - E_K)
Component transient_outward_current
  g_to = 0.5
  rvdv = exp(V / 100)
  i_to = g_to * zdv^3 * ydv * rvdv * (V - E_K)
Component transient_outward_current_zdv_gate
  values: zdv = 0.01152
  alpha_zdv = 10000 * exp((V - 40) / 25) / (1 + exp((V - 40) / 25))
  beta_zdv = 10000 * exp((-(V + 90)) / 25) / (1 + exp((-(V + 90)) / 25))
  tau_zdv = 1 / (alpha_zdv + beta_zdv)
  zdv_ss = alpha_zdv / (alpha_zdv + beta_zdv)
  d(zdv)/dtime = (zdv_ss - zdv) / tau_zdv
Component transient_outward_current_ydv_gate
  values: ydv = 0.99998
  alpha_ydv = 15 / (1 + exp((V + 60) / 5))
  beta_ydv = 100 * exp((V + 25) / 5) / (1 + exp((V + 25) / 5))
  tau_ydv = 1 / (alpha_ydv + beta_ydv)
  ydv_ss = alpha_ydv / (alpha_ydv + beta_ydv)
  d(ydv)/dtime = (ydv_ss - ydv) / tau_ydv
Component sarcolemmal_calcium_pump
  values: K_mpCa = 0.0005 millimolar, I_pCa = 1.15 microA per microF
  i_p_Ca = I_pCa * Cai / (K_mpCa + Cai)
Component sodium_background_current
  values: g_Nab = 0.004 milliS per microF
  i_Na_b = g_Nab * (V - E_Na)
Component calcium_background_current
  values: g_Cab = 0.003016 milliS per microF
  E_Ca = R * T / (2 * F) * ln(Cao / Cai)
  i_Ca_b = g_Cab * (V - E_Ca)
Component sodium_potassium_pump
  values: I_NaK = 2.25 microA per microF, K_mNai = 10 millimolar, K_mKo = 1.5 millimolar
  sigma = 1 / 7 * (exp(Nao / 67.3) - 1)
  f_NaK = 1 / (1 + 0.1245 * exp((-0.1) * V * F / (R * T)) + 0.0365 * sigma * exp((-V) * F / (R * T)))
  i_NaK = I_NaK * f_NaK * 1 / (1 + (K_mNai / Nai)^2) * Ko / (Ko + K_mKo)
Component non_specific_calcium_activated_current
  values: K_m_ns_Ca = 0.0012 millimolar
  P_ns_Ca = 0 * 1.75e-07
  I_ns_Na = P_ns_Ca * 1^2 * V * F^2 / (R * T) * (gamma_Nai * Nai * exp(1 * V * F / (R * T)) - gamma_Nao * Nao) / (exp(1 * V * F / (R * T)) - 1)
  I_ns_K = P_ns_Ca * 1^2 * V * F^2 / (R * T) * (gamma_Ki * Ki * exp(1 * V * F / (R * T)) - gamma_Ko * Ko) / (exp(1 * V * F / (R * T)) - 1)
  i_ns_Na = I_ns_Na * 1 / (1 + (K_m_ns_Ca / Cai)^3)
  i_ns_K = I_ns_K * 1 / (1 + (K_m_ns_Ca / Cai)^3)
  i_ns_Ca = i_ns_Na + i_ns_K
Component Na_Ca_exchanger
  values: c1 = 0.00025 microA per microF, c2 = 0.0001 millimolar, gamma = 0.15
  i_NaCa = c1 * exp((gamma - 1) * V * F / (R * T)) * (exp(V * F / (R * T)) * Nai^3 * Cao - Nao^3 * Cai) / (1 + c2 * exp((gamma - 1) * V * F / (R * T)) * (exp(V * F / (R * T)) * Nai^3 * Cao + Nao^3 * Cai))
Component calcium_dynamics
  values: G_rel_max = 60000 per second, G_rel_overload = 4000 per second, tau_tr = 0.18 second, K_mrel = 0.0008 millimolar, delta_Ca_ith = 0.00018 millimolar, CSQN_max = 10 millimolar, K_mCSQN = 0.8 millimolar, K_mup = 0.00092 millimolar, I_up = 8.75 millimolar per second, Ca_NSR_max = 15 millimolar, Cai = 0.000114 millimolar, Cao = 1.8 millimolar, Ca_JSR = 1.643 millimolar, Ca_NSR = 1.645 millimolar, K_mTn = 0.0005 millimolar, K_mCMDN = 0.00238 millimolar, Tn_max = 0.07 millimolar, CMDN_max = 0.05 millimolar, APtrack = 0, APtrack2 = 0, APtrack3 = 0, Cainfluxtrack = 0, OVRLDtrack = 0, OVRLDtrack2 = 0, OVRLDtrack3 = 0, CSQNthresh = 0.7 millimolar, Logicthresh = 0.98
  V_JSR = 0.0048 / 0.68 * V_myo
  V_NSR = 0.0552 / 0.68 * V_myo
  d(APtrack)/dtime = {100000 * (1 - APtrack) - 500 * APtrack if dVdt > 150000; otherwise (-500) * APtrack}
  d(APtrack2)/dtime = {100000 * (1 - APtrack2) - 500 * APtrack2 if APtrack < 0.2 and APtrack > 0.18; otherwise (-500) * APtrack2}
  d(APtrack3)/dtime = {100000 * (1 - APtrack3) - 500 * APtrack3 if APtrack < 0.2 and APtrack > 0.18; otherwise (-10) * APtrack3}
  d(Cainfluxtrack)/dtime = {(-A_cap) * (i_CaCa + i_Ca_T - i_NaCa + i_p_Ca + i_Ca_b) / (2 * V_myo * F) if APtrack > 0.2; 0 if APtrack2 > 0.01 and APtrack <= 0.2; otherwise (-500) * Cainfluxtrack}
  d(OVRLDtrack)/dtime = {50000 * (1 - OVRLDtrack) if 1 / (1 + K_mCSQN / Ca_NSR) > CSQNthresh and OVRLDtrack3 < 0.37 and APtrack3 < 0.37; otherwise (-500) * OVRLDtrack}
  d(OVRLDtrack2)/dtime = {50000 * (1 - OVRLDtrack2) if OVRLDtrack > Logicthresh and OVRLDtrack2 < Logicthresh; otherwise (-500) * OVRLDtrack2}
  d(OVRLDtrack3)/dtime = {50000 * (1 - OVRLDtrack3) if OVRLDtrack > Logicthresh and OVRLDtrack3 < Logicthresh; otherwise (-10) * OVRLDtrack3}
  G_rel = {G_rel_max * (Cainfluxtrack - delta_Ca_ith) / (K_mrel + Cainfluxtrack - delta_Ca_ith) * (1 - APtrack2) * APtrack2 if Cainfluxtrack > delta_Ca_ith; G_rel_overload * (1 - OVRLDtrack2) * OVRLDtrack2 if Cainfluxtrack <= delta_Ca_ith and OVRLDtrack2 > 0; otherwise 0}
  i_rel = G_rel * (Ca_JSR - Cai)
  i_up = I_up * Cai / (Cai + K_mup)
  K_leak = I_up / Ca_NSR_max
  i_leak = K_leak * Ca_NSR
  i_tr = (Ca_NSR - Ca_JSR) / tau_tr
  d(Ca_JSR)/dtime = 1 / (1 + CSQN_max * K_mCSQN / (K_mCSQN + Ca_JSR)^2) * (i_tr - i_rel)
  d(Ca_NSR)/dtime = (-i_tr) * V_JSR / V_NSR - i_leak + i_up
  d(Cai)/dtime = 1 / (1 + CMDN_max * K_mCMDN / (K_mCMDN + Cai)^2 + Tn_max * K_mTn / (K_mTn + Cai)^2) * ((-A_cap) * (i_CaCa + i_Ca_T - 2 * i_NaCa + i_p_Ca + i_Ca_b) / (2 * V_myo * F) + i_rel * V_JSR / V_myo + (i_leak - i_up) * V_NSR / V_myo)
Component ionic_concentrations
  values: Nai = 11.544 millimolar, Nao = 132 millimolar, Ki = 140.275 millimolar, Ko = 4.5 millimolar, A_cap = 1.434e-07 mm2, preplength = 0.001 mm, radius = 0.00011 mm
  volume = pi * preplength * radius^2
  V_myo = 0.68 * volume
  d(Nai)/dtime = (-(i_Na + i_CaNa + i_Na_b + i_ns_Na + i_NaCa * 3 + i_NaK * 3)) * A_cap / (V_myo * F)
  d(Ki)/dtime = (-(i_CaK + i_Kr + i_Ks + i_K1 + i_Kp + i_K_Na + i_K_ATP + i_to + i_ns_K + (-i_NaK) * 2)) * A_cap / (V_myo * F)